MNXR145242: 11Beta-Hydroxysteroid Dehydrogenase

Reaction: H(+) + cortisone + NADPH = NADP(+) + cortisol
Mass and charge balanced.
Compounds:
- H(+) (MNXM1; mnx:PROTON), H, charge 1, SMILES [H+]
- cortisone (MNXM731048; chebi:16962), C21H28O5, charge 0, SMILES C[C@]12CCC(=O)C=C1CC[C@@H]1[C@@H]2C(=O)C[C@@]2(C)[C@H]1CC[C@]2(O)C(=O)CO
- NADPH (MNXM738702; chebi:57783), C21H26N7O17P3, charge -4, SMILES NC(=O)C1=CN([C@@H]2O[C@H](COP(=O)([O-])OP(=O)([O-])OC[C@H]3O[C@@H](N4C=NC5=C4N=CN=C5N)[C@H](OP(=O)([O-])[O-])[C@@H]3O)[C@@H](O)[C@H]2O)C=CC1
- NADP(+) (MNXM5; chebi:58349), C21H25N7O17P3, charge -3, SMILES NC(=O)C1=CC=C[N+]([C@@H]2O[C@H](COP(=O)([O-])OP(=O)([O-])OC[C@H]3O[C@@H](N4C=NC5=C4N=CN=C5N)[C@H](OP(=O)([O-])[O-])[C@@H]3O)[C@@H](O)[C@H]2O)=C1
- cortisol (MNXM730404; chebi:17650), C21H30O5, charge 0, SMILES C[C@]12CCC(=O)C=C1CC[C@@H]1[C@@H]2[C@@H](O)C[C@@]2(C)[C@H]1CC[C@]2(O)C(=O)CO
EC numbers: 1.1.1.-; 1.1.1.146 (11beta-hydroxysteroid dehydrogenase)

The same reaction in each source database:
- BiGG HMR_1996 (11Beta-Hydroxysteroid Dehydrogenase): H+ + Nicotinamide adenine dinucleotide phosphate - reduced + Cortsn r = Nicotinamide adenine dinucleotide phosphate + Crtsl c
- BiGG HSD11B1r (11-beta-hydroxysteroid dehydrogenase type 1): Nicotinamide adenine dinucleotide phosphate + Crtsl c = H+ + Nicotinamide adenine dinucleotide phosphate - reduced + Cortsn r
- KEGG R02836 (cortisol:NADP+ 11-oxidoreductase): Cortisol + NADP+ <=> Cortisone + NADPH + H+
- MetaCyc RXN-12085: cortisol + NADP+ <=> cortisone + NADPH + H+
- Rhea 68616: cortisone + NADPH + H(+) = cortisol + NADP(+)
- SABIO-RK 2701: NADP+ + Cortisol = H+ + NADPH + Cortisone
- ModelSEED rxn02035 (Cortisol:NADP+ 11-oxidoreductase; R02836): NADP + Cortisol = NADPH + H+ + Cortisone
- VMH HMR_1996: Nicotinamide adenine dinucleotide phosphate + cortisol => h + Nicotinamide adenine dinucleotide phosphate - reduced + cortisone
- VMH HSD11B1r: h + Nicotinamide adenine dinucleotide phosphate - reduced + cortisone => Nicotinamide adenine dinucleotide phosphate + cortisol
